(S)-3-hydroxy-3-methylglutaryl-CoA degradation in Gallus gallus (Chicken)

Class: Metabolic intermediate metabolism

Sub-pathway: acetoacetate from (S)-3-hydroxy-3-methylglutaryl-CoA
Step 1 of 1: Hydroxymethylglutaryl-CoA lyase, mitochondrial, gene HMGCL, UniProt P35915, EC 4.1.3.4
  (3S)-3-hydroxy-3-methylglutaryl-CoA = acetoacetate + acetyl-CoA [RHEA:24404]
  Location: Mitochondrion matrix. Peroxisome
